# (Glc)1 (GlcA)1 (LRha)1 (Man)1 (*)2
KEGG glycan G11802

Properties
- Composition: (Glc)1 (GlcA)1 (LRha)1 (Man)1 (*)2

Cross-references
- GlyTouCan: G30285TT

References
- Severn WB and Richards JC. Structural analysis of the specific capsular polysaccharide of Rhodococcus equi serotype 2. Carbohydr Res 206:311-32 (1990) PMID:2073639
